Ceramide Metabolism and Signaling in the Regulation of Mitophagy and Cancer Therapy
The Role of Ceramide Metabolism and Signaling in the Regulation of Mitophagy and Cancer Therapy. Megan Sheridan, et al. Cancers (Basel). 2021 May;13(10):2475. PMC8161379, F2

Canonical mitophagy pathway. Damaged mitochondria signal the need for removal by retaining PINK1 on the outer mitochondrial membrane, which recruits cytosolic Parkin and p62. Parkin ubiquitinates outer mitochondrial membrane proteins, allowing p62 recruitment and direct binding to LC3II. LC3II is an essential component of the autophagosome double-membrane and regulates its elongation and curvature. LC3II is formed following cleavage of the C-terminal by Atg4, and LC3I is subsequently conjugated to phosphatidylethanolamine (PE) by Atg7, Atg3, and the Atg5-Atg12-Atg16 complex. Elongation of the autophagosomal membrane occurs around the mitochondria until it is fully engulfed. The autophagosome is then trafficked to the lysosome, where the outer autophagosomal membrane fuses with the lysosome. Internal components, including the mitochondria, are degraded and recycled by lysosomal hydrolases (cathepsin B, D, L). Mitophagy may assist the cell in reducing stress (protective mitophagy resulting in cell survival) or in inducing cell death (lethal mitophagy). Created with BioRender.com (accessed on 11 May 2021).

Candidate Homo sapiens genes, from OCR of the figure and alias matching: ULK1, ULK2, ATG13, CERS1, PINK1
